Variant: AP1S3 mutation
KEGG variant 130340v1, Homo sapiens
Type: Loss of function
Gene: AP1S3  AP-1 complex subunit sigma-3

## Variations
- mutations; OmimVar: 615781

## Networks
- Lysosome biogenesis (nt06550)

## Diseases
- Psoriasis (H01656)

## References
- Setta-Kaffetzi N et al. AP1S3 mutations are associated with pustular psoriasis and impaired Toll-like receptor 3 trafficking. Am J Hum Genet 94:790-7 (2014) doi:10.1016/j.ajhg.2014.04.005
